Reaction: H(+) (MNXM1) + ATP (MNXM3) + 5'-Dephospho-DNA (MNXM741504) = ADP (MNXM40333) + 5'-Phospho-DNA (MNXM92991)
Mass and charge balanced.

The same reaction in each source database:
- KEGG: ATP + 5'-Dephospho-DNA <=> ADP + 5'-Phospho-DNA

Names: ATP:5'-dephosphopolynucleotide 5'-phosphotransferase; polynucleotide 5'-hydroxyl-kinase
EC numbers: 2.7.1.78 (polynucleotide 5'-hydroxyl-kinase)
Source identifiers: KEGG R03840
MetaNetX MNXR148398
